Organism: Escherichia coli K-12 MG1655
EC: 1.3.99.-
Specific function: Part of the adaptive DNA-repair response to alkylating agents. Could prevent alkylation damage by protecting DNA and destroying alkylating agents that have yet to reach their DNA target. Binds to double-stranded DNA with a preference for a DNA region that includes its own promoter. Shows weak isovaleryl-CoA dehydrogenase activity in vitro. Part of the adaptive DNA-repair response to alkylating agents. Could prevent alkylation damage by protecting DNA and destroying alkylating agents that have yet to reach their DNA target. Binds to double-stranded DNA with a preference for a DNA region that includes its own promoter. Shows weak isovaleryl-CoA dehydrogenase activity in vitro.

## Metabolites
Isovaleryl-CoA

## References
PMID 9278503, PMID 18829440, PMID 7610040, PMID 16738553, PMID 7961409, PMID 20889740, PMID 16352838

Protein: Putative acyl-CoA dehydrogenase AidB (aidB, b4187, UniProt P33224)